MNXR163832: [glycine cleavage system H]-N6-octanoyl-L-lysine:[Fe-S] cluster scaffold protein carrying a [4Fe-4S]2+ cluster sulfurtransferase

Reaction: [Glycine cleavage system H]-N6-octanoyl-L-lysine + 2 Reduced [2Fe-2S] ferredoxin + [Fe-S] cluster scaffold protein carrying a [4Fe-4S]2+ cluster + 2 S-adenosyl-L-methionine = 2 Oxidized [2Fe-2S] ferredoxin + [Fe-S] cluster scaffold protein + 2 5'-deoxyadenosine + 2 hydrogen sulfide + 4 Fe(2+) + Dihydrolipoylprotein + 2 L-methionine
Not balanced or not checked.
Compounds:
- [Glycine cleavage system H]-N6-octanoyl-L-lysine (MNXM1089646; keggC:C22159), C8H16NO*, charge 0, SMILES [*]NC(=O)CCCCCCC
- Reduced [2Fe-2S] ferredoxin (MNXM1096341; keggC:C22150)
- [Fe-S] cluster scaffold protein carrying a [4Fe-4S]2+ cluster (MNXM1096343; keggC:C22154)
- S-adenosyl-L-methionine (MNXM1363767; chebi:59789), C15H23N6O5S, charge 1, SMILES C[S+](CC[C@H]([NH3+])C(=O)[O-])C[C@H]1O[C@@H](N2C=NC3=C2N=CN=C3N)[C@H](O)[C@@H]1O
- Oxidized [2Fe-2S] ferredoxin (MNXM1096342; keggC:C22151)
- [Fe-S] cluster scaffold protein (MNXM1096344; keggC:C22155)
- 5'-deoxyadenosine (MNXM1103313; chebi:17319), C10H13N5O3, charge 0, SMILES C[C@H]1O[C@@H](N2C=NC3=C2N=CN=C3N)[C@H](O)[C@@H]1O
- hydrogen sulfide (MNXM1366460; chebi:29919), HS, charge -1, SMILES [H][S-]
- Fe(2+) (MNXM1370983; chebi:29033), Fe, charge 2, SMILES [Fe+2]
- Dihydrolipoylprotein (MNXM731215; keggC:C02972), C8H16NOS2*, charge 0, SMILES [*]NC(=O)CCCC[C@@H](S)CCS
- L-methionine (MNXM738804; chebi:57844), C5H11NO2S, charge 0, SMILES CSCC[C@H]([NH3+])C(=O)[O-]
EC numbers: 2.8.1.8 (lipoyl synthase)

The same reaction in each source database:
- KEGG R12424 ([glycine cleavage system H]-N6-octanoyl-L-lysine:[Fe-S] cluster scaffold protein carrying a [4Fe-4S]2+ cluster sulfurtransferase): [Glycine cleavage system H]-N6-octanoyl-L-lysine + [Fe-S] cluster scaffold protein carrying a [4Fe-4S]2+ cluster + 2 S-Adenosyl-L-methionine + 2 Reduced [2Fe-2S] ferredoxin + 8 H+ <=> Dihydrolipoylprotein + [Fe-S] cluster scaffold protein + 2 Hydrogen sulfide + 4 Fe2+ + 2 L-Methionine + 2 5'-Deoxyadenosine + 2 Oxidized [2Fe-2S] ferredoxin
